Possible Homo sapiens genes, matched automatically to the figure's text: GAL, AR, MDM2, ARV1

Caption: 1) Major pathway for gal-induced fAR degradation (left). Gal treatment of PC cells implicates PI3K/Akt pathway: Akt phosphorylates AR at Ser210. Active Akt also phosphorylates Mdm2, which enhances ubiquitination of AR. Ubiquitinated AR is degraded by the 26S proteasome. 2) Major pathway for gal-induced AR-V7 degradation (right)). Gal treatment of PC cells stimulates increased interaction between CHIP-AR-V7, which then enhances ubiquitination of AR-V7 and targets it to degradation via the 26S proteasome.
Paper: Galeterone and VNPT55 induce proteasomal degradation of AR/AR-V7, induce significant apoptosis via cytochrome c release and suppress growth of castration resistant prostate cancer xenografts in vivo. Andrew K. Kwegyir-Afful, et al. Oncotarget. 2015 Sep 29;6(29):27440-27460. PMC4695001, F7
Pathway figure: Galeterone and VNPT55 induce proteasomal degradation of AR/AR-V7, induce significant apoptosis via cytochrome c release and suppress growth of castration resistant prostate cancer xenografts in vivo
